Epidermis
Organism: Homo sapiens
Source: UniProt tissue, tissue

Members (54):
1. A2ML1, ACER1, BNC1, CD151, CERS3, CHST8, CIB1, CYP4F8, DDX3X, DHRS9, DMKN, DSC1, ECM1, FA2H, FERMT1, FLOT2, FRG1, GCH1, GCHFR, ITGA6, ITGB4, KLF9, KLK7, KRT78, LIPK, LIPM, LIPN, LSS, LTV1, MPLKIP, NLRP10, NR3C2, PADI1, PADI2, PADI3, PLB1, PNN, POGLUT1, POU2F3, PRRX2, RHBDF2, RMDN3, S100A8, S100A9, SASH1, SLC39A1, SLURP2, SNRPE, SPRR1B, SPRR2B
2. SYMPK, TRAF4, TUFT1, UCN